Pathway figure: Endocytosis and main trafficking pathways in budding yeast and filamentous fungi
Paper: Endocytosis of nutrient transporters in fungi: The ART of connecting signaling and trafficking. Cláudia Barata-Antunes, et al. Comput Struct Biotechnol J. 2021;19:1713-1737. PMC8050425, F1
Automatic matches of the figure's words to Homo sapiens gene names (unchecked): CLTB, CLTA, CLTC, ACTA1, ACTA2, ACTG1, ACTB, ACTC1, ACTG2, AGRP, NEDD4L, YWHAQ, TG

Caption: Overview of endocytosis and main trafficking pathways in budding yeast and filamentous fungi. (A) Clathrin-mediated endocytosis and main trafficking pathways of plasma membrane proteins in budding yeast (adapted from , , , , , , , , ). Environmental changes, stress or specific compounds (endocytic signals) can trigger PM nutrient transporter endocytosis, a process normally preceded by PM transporter ubiquitylation, mediated by Rsp5-ART complexes, and dependent on clathrin and on the AP2 complex. According to the Day et al. recent model , cargo proteins internalized into endocytic vesicles are sorted to the TGN (which is proposed to also serve as an early and recycling endosome). They are then delivered to the PVE/MVB, where cargo can i) be recycled back to the PM (endosome-to-PM recycling pathway); ii) be directed to the endosome-to-Golgi retrograde trafficking pathway and be secreted and recycled back to the PM, via the secretory pathway; iii) be targeted for vacuolar degradation by the vacuolar/MVB degradative pathway. It is still unclear if some endocytic vesicles can be targeted directly from the PM to the PVE/MVB.Newly-synthetized PM transporters at the ER are thought to be targeted from the Golgi and can then be sorted either to: i) the PM via the secretory pathway, or ii) to the vacuole indirectly, via vacuolar protein sorting pathway or iii) directly to the vacuole via alkaline phosphatase pathway. The latter pathway is not explored in the context of this review, so it will not be further detailed. (B)Endocytosis and main trafficking pathways of plasma membrane transporters and polar proteins in Aspergillus nidulans (adapted from , , ). In A. nidulans , there are two distinct endocytic pathways. The pathway required for the internalization of PM transporters involves their ubiquitylation by HulARsp5 -Art complexes, and depends on clathrin but not on AP2. All internalized transporters studied, so far, are degraded in the vacuole via the MVB degradative pathway. The other endocytic route, essential for polar growth, is for apical PM proteins that diffuse laterally to the sub-apical/endocytic collar (enriched in actin patches), where they are internalized by a clathrin-independent, but AP2-dependent process. Internalized vesicles are targeted to sorting endosomes (SE), then to the late Golgi/TGN, via endosome-to-Golgi retrograde pathway. From this point, AP1/clathrin coated-vesicles transport polar cargo to the so-called Spitzenkörper (SPK), from which polar proteins fuse to the PM. Additionally, two different secretory pathways were also described , . While polar proteins follow the conventional Golgi-to-TGN dependent secretory pathway, newly synthetized transporter proteins traffic from the ER to the PM by an alternative pathway, without passing through the Golgi. ER, endoplasmic reticulum; MVB, multi vesicular bodies; PVE, pre-vacuolar endosome; PM, plasma membrane; TGN, trans-Golgi network; SE, sorting endosomes; SPK, Spitzenkörper; signals (+) and (-) represent activation and inhibition, respectively.
